# Chloropyramine
KEGG drug group DG00384

[Class]
  Anti-allergic agent
  DG01557  Histamine receptor antagonist
  DG01482  Histamine receptor H1 antagonist

[Members]
  D07195  Chloropyramine (INN)
  D07679  Chloropyramine hydrochloride

[Comment]
  ATC code: D04AA09 R06AC03
